Ortholog: secreted Ly-6/uPAR-related protein 1
KEGG ortholog K23681
Symbol: SLURP1

Pathways
* Neuroactive ligand-receptor interaction (map04080)

Diseases
* Mal de Meleda (H00695)

Genes in model organisms
* Homo sapiens (human): SLURP1
* Mus musculus (house mouse): Slurp1
* Rattus norvegicus (rat): Slurp1

Cross-references
* GO: 0030548
* TC: 8.A.31.1.3

References
* Arredondo J et al. Biological effects of SLURP-1 on human keratinocytes. J Invest Dermatol 125:1236-41 (2005) doi:10.1111/j.0022-202X.2005.23973.x
